Reaction: H+ + NADPH + O2 + 7-Benzyloxyresorufin <-> NADP+ + Benzaldehyde + Resorufin (SABIO-RK)

Gallus gallus: unspecific monooxygenase (EC 1.14.14.1), CYP1A4 (P79760). Source: Characterization of chicken cytochrome P450 1A4 and 1A5: inter-paralog comparisons of substrate preference and inhibitor selectivity (PMID 23474502).
  - NADPH + 7-Benzyloxyresorufin + O2 + H+ => Resorufin + Benzaldehyde + NADP+; tissue liver; rate law Michaelis-Menten; recombinant; pH 7.5, 37 °C; Vmax 0.02817 ± 0.002667 mol s^-1 mol^-1, concentration(NADPH) 0.00025 M, concentration(7-Benzyloxyresorufin) 0 to 1.6e-06 M, concentration(unknown compound) 5e-08 M, Vmax/Km(7-Benzyloxyresorufin) 5.7e+04 ± 8500 M^-1 s^-1, Km(7-Benzyloxyresorufin) 5e-07 ± 1.1e-07 M
Gallus gallus: unspecific monooxygenase (EC 1.14.14.1), CYP1A5 (P79761). Source: Characterization of chicken cytochrome P450 1A4 and 1A5: inter-paralog comparisons of substrate preference and inhibitor selectivity (PMID 23474502).
  - H+ + 7-Benzyloxyresorufin + NADPH + O2 => Benzaldehyde + Resorufin + NADP+; tissue liver; rate law Michaelis-Menten; recombinant; pH 7.5, 37 °C; Vmax/Km(7-Benzyloxyresorufin) 9000 ± 1000 M^-1 s^-1, Vmax 0.008167 ± 0.001333 mol s^-1 mol^-1, concentration(7-Benzyloxyresorufin) 0 to 1.6e-06 M, Km(7-Benzyloxyresorufin) 9.1e-07 ± 3e-07 M, concentration(unknown compound) 5e-08 M, concentration(NADPH) 0.00025 M
Salmo salar: unspecific monooxygenase (EC 1.14.14.1). Source: Comparison of three fluorescent CYP3A substrates in two vertebrate models: pig and Atlantic salmon (PMID 22436280).
  - H+ + O2 + 7-Benzyloxyresorufin + NADPH => NADP+ + Benzaldehyde + Resorufin; tissue liver; inhibited by Ketoconazole; rate law Competitive inhibition; pH 7.4, 25 °C; concentration(7-Benzyloxyresorufin) 5e-07 to 1.25e-05 M, concentration(Ketoconazole) 1e-06 to 4e-05 M, Ki(Ketoconazole) 4.53e-05 M, concentration(NADPH) 0.001 M
Sus scrofa: unspecific monooxygenase (EC 1.14.14.1).
  - 7-Benzyloxyresorufin + H+ + NADPH + O2 => Resorufin + Benzaldehyde + NADP+; rate law Michaelis-Menten; pH 7.4, 37 °C; concentration(unknown compound) 0.2 mg/ml, Vmax 4.033e-10 ± 1.333e-11 mol s^-1 g^-1, concentration(7-Benzyloxyresorufin) 5e-08 to 6e-06 M, Km(7-Benzyloxyresorufin) 1.3e-06 ± 2e-07 M, concentration(NADPH) 0.001 M
  - NADPH + O2 + 7-Benzyloxyresorufin + H+ => Benzaldehyde + NADP+ + Resorufin; rate law Noncompetitive inhibition; pH 7.4, 37 °C; concentration(Ketoconazole) 1e-06 to 4e-05 M, Ki(Ketoconazole) 1.04e-05 M, concentration(7-Benzyloxyresorufin) 5e-07 to 6e-06 M, concentration(NADPH) 0.001 M
Sus scrofa: unspecific monooxygenase (EC 1.14.14.1). Source: Comparison of three fluorescent CYP3A substrates in two vertebrate models: pig and Atlantic salmon (PMID 22436280).
  - O2 + H+ + NADPH + 7-Benzyloxyresorufin => Benzaldehyde + Resorufin + NADP+; tissue liver; rate law Michaelis-Menten; pH 7.4, 37 °C; concentration(unknown compound) 0.2 mg/ml, concentration(NADPH) 0.001 M, Vmax 8.167e-10 ± 2e-11 mol s^-1 g^-1, Km(7-Benzyloxyresorufin) 2e-06 ± 2e-07 M, concentration(7-Benzyloxyresorufin) 5e-08 to 6e-06 M
  - H+ + 7-Benzyloxyresorufin + O2 + NADPH => NADP+ + Resorufin + Benzaldehyde; tissue liver; inhibited by Ketoconazole; rate law Noncompetitive inhibition; pH 7.4, 37 °C; concentration(7-Benzyloxyresorufin) 5e-07 to 6e-06 M, Ki(Ketoconazole) 1.42e-05 M, concentration(Ketoconazole) 1e-06 to 4e-05 M, concentration(NADPH) 0.001 M